MetaCyc pathway: carotenoid cleavage

11 reactions in ModelSEED biochemistry, ordered through shared intermediates.

1. rxn16445 | zeaxanthin:oxygen oxidoreductase (7,8-cleaving) | 2 O2 + Zeaxanthin => Crocetin dialdehyde + 2 (3S)-3-Hydroxycyclocitral | EC 1.13.11.84, 1.14.99.42
2. rxn21095 | beta-carotene-9',10'-dioxygenase | O2 + beta-Carotene => beta-Ionone + beta-apo-10'-carotenal | EC 1.13.11.71, 1.14.99.-
3. rxn22862 | RXN-12393.c | O2 + beta-apo-10'-carotenal => 13'-apo-beta-carotenone + (2E,4E,6E)-4-methylocta-2,4,6-trienedial | EC 1.13.11.70
4. rxn22863 | RXN-12394.c | 2 O2 + Lycopene => 2 pseudoionone + 4,9-dimethyldodeca-2,4,6,8,10-pentaene-1,12-dial
5. rxn22864 | RXN-12395.c | 2 O2 + Lycopene => Geranial + pseudoionone + (2E,4E,6E,8E,10E,12E)-2,6,11-trimethyltetradeca-2,4,6,8,10,12-hexaenedial
6. rxn22865 | RXN-12396.c | 2 O2 + Lycopene => Sulcatone + pseudoionone + (2E,4E,6E,8E,10E,12E,14E)-4,8,13-trimethylhexadeca-2,4,6,8,10,12,14-heptaenedial
7. rxn24496 | RXN-7883.c | 2 O2 + beta-Carotene => 2 beta-Ionone + 4,9-dimethyldodeca-2,4,6,8,10-pentaene-1,12-dial | EC 1.14.99.-
8. rxn24497 | RXN-7884.c | 2 O2 + Lutein => 3-hydroxy-9-apo-delta-caroten-9-one + 3-hydroxy-9-apo-beta-caroten-9-one + 4,9-dimethyldodeca-2,4,6,8,10-pentaene-1,12-dial | EC 1.14.99.-
9. rxn24498 | RXN-7885.c | 2 O2 + Zeaxanthin => 2 3-hydroxy-9-apo-beta-caroten-9-one + 4,9-dimethyldodeca-2,4,6,8,10-pentaene-1,12-dial | EC 1.14.99.-
10. rxn24499 | RXN-7886.c | 2 O2 + Violaxanthin => 4,9-dimethyldodeca-2,4,6,8,10-pentaene-1,12-dial + 2 5,6-epoxy-3-hydroxy-9-apo-beta-caroten-9-one | EC 1.14.99.-
11. rxn24714 | RXN-8236.c | 2 O2 + Lycopene => 2 Sulcatone + bixin aldehyde | EC 1.13.12.-

Classes: Terpenoid Degradation; Metabolic Clusters; Secondary Metabolite Degradation; Degradation/Utilization/Assimilation